Pathway figure: Metabolic pathway of aerobic glycolysis, FAS and FAO
Paper: Fatty acid oxidation and carnitine palmitoyltransferase I: emerging therapeutic targets in cancer. Q Qu, et al. Cell Death Dis. 2016 May;7(5):e2226. PMC4917665, F2
Possible Homo sapiens genes, matched automatically to the figure's text: HK2, FASN, LDHA, CPT2, ME1, ACLY
Possible Mus musculus genes, matched automatically to the figure's text: Hk2, Fasn, Ldha, Me1, Acly

Caption: Metabolic pathway of aerobic glycolysis, FAS and FAO. CPTI can be inhibited directly by ACC2-generated malony-CoA, a crucial intermediate in FAS. This effect prevents FAS and FAO from being activated simultaneously. FAO also takes the long-chain fatty acids as raw materials, which are the products of FAS. FAO and aerobic glycolysis are both significant energy-supplying processes in cancer. Acetyl-CoA generated from FAO serves as an essential source of tricarboxylic acid cycle (TCA), which can finally produce malate to supplement pyruvate
